# Rnf43 (ring finger protein 43)

Organism: Mus musculus
Source: UbiBrowser, known E3 ligase substrates

E3 family: RING

Substrates (1):
- Rnf43 (ring finger protein 43): PMID 22199232
